Enzyme: cyclic 2,3-diphosphoglycerate synthase
EC 6.5.1.9
Class: Ligases > Forming phosphoric-ester bonds > Ligases that form phosphoric-ester bonds (only sub-subclass identified to date)
Systematic name: (2R)-2,3-bisphosphoglycerate ligase (cyclizing)
Also called: cpgS (gene name)

[Reaction]
  ATP + 2,3-diphospho-D-glycerate = ADP + phosphate + cyclic 2,3-bisphosphoglycerate

[Reactions in KEGG]
  2,3-Bisphospho-D-glycerate + ATP <=> Cyclic 2,3-bisphospho-D-glycerate + ADP + Orthophosphate (R03298)

[Substrates]
  ATP; 2,3-diphospho-D-glycerate

[Products]
  ADP; phosphate; cyclic 2,3-bisphosphoglycerate

[Comment]
  The enzyme is present in a number of methanogenic archaeal genera that accumulate cyclic 2,3-bisphosphoglycerate as a thermoprotectant. Activity is stimulated by potassium ions.

[Orthologs]
  cyclic 2,3-diphosphoglycerate synthase (CPGS, K05716)

[History]
  EC 6.5.1.9 created 2020

[References]
  Lehmacher A et al. Biosynthesis of cyclic 2,3-diphosphoglycerate. Isolation and characterization of 2-phosphoglycerate kinase and cyclic 2,3-diphosphoglycerate synthetase from Methanothermus fervidus. FEBS Lett 272:94-8 (1990) PMID:2226838
  Matussek K et al. Cloning, sequencing, and expression of the gene encoding cyclic 2, 3-diphosphoglycerate synthetase, the key enzyme of cyclic 2, 3-diphosphoglycerate metabolism in Methanothermus fervidus. J Bacteriol 180:5997-6004 (1998) PMID:9811660
